Pathway figure: T cell immune response in the asthmatic airways
Paper: Pathology of asthma. Makoto Kudo, et al. Front Microbiol. 2013;4:263. PMC3768124, F2
Automatic matches of the figure's words to Homo sapiens gene names (unchecked): ITK, SLC22A3, IL13, IL4, TH, IL5, IL17A, IL17F, NELFCD, IL9, MBP, MBL2, PRG2, SPACA9, SPG21, IGHE

Caption: T cell immune response in the asthmatic airways. naїve T cell is received allergen presentation by DCs. The pathway begins with the development of Th2 cells and their production of the cytokines IL-4, IL-5, and IL-13. These cytokines stimulate allergic and eosinophilic inflammation as well as epithelial and smooth-muscle changes that contribute to asthma pathobiology. Th9 cell can be induced and stimulate mast cells by IL-9. naїve T cell is also differentiated to Th1 or Th17 cells depending on the existence of cytokines in the microenvironment. Th1 cell and Th17 cell stimulate and induce neutrophilic inflammation. EMT, epithelial-mesenchymal-myofibroblast transition; MMP, matrix metalloproteinase; MBP, major basic protein; LT, leukotriene.
